# hydroxypyruvate isomerase
KEGG ortholog K01816
Symbol: hyi, gip
EC: 5.3.1.22

Reactions catalysed:
  Hydroxypyruvate <=> 2-Hydroxy-3-oxopropanoate (R01394)

Pathways:
  Glyoxylate and dicarboxylate metabolism (map00630)
  Metabolic pathways (map01100)

Functional classification:
  Enzymes > 5. Isomerases > 5.3  Intramolecular oxidoreductases > 5.3.1  Interconverting aldoses and ketoses, and related compounds > 5.3.1.22  hydroxypyruvate isomerase

Genes in model organisms:
  Homo sapiens (human): HYI
  Mus musculus (house mouse): Hyi
  Drosophila melanogaster (fruit fly): Gip
  Caenorhabditis elegans (nematode): C05D11.5
  Escherichia coli K-12 MG1655: hyi
  Rattus norvegicus (rat): Hyi
  Danio rerio (zebrafish): hyi
  Pseudomonas aeruginosa PAO1: PA1501

Cross-references:
  COG: COG3622
  GO: 0008903

References:
  Ashiuchi M and Misono H. Biochemical evidence that Escherichia coli hyi (orf b0508, gip) gene encodes hydroxypyruvate isomerase. Biochim Biophys Acta 1435:153-9 (1999) doi:10.1016/s0167-4838(99)00216-2
